Iron-sulfur cluster biosynthesis in Methylococcus capsulatus (strain ATCC 33009 / NCIMB 11132 / Bath)

Class: Cofactor biosynthesis

Member: Cysteine desulfurase IscS, gene iscS (MCA0247), UniProt Q60C64, EC 2.8.1.7
  (sulfur carrier)-H + L-cysteine = (sulfur carrier)-SH + L-alanine [RHEA:43892]
  Cofactors: pyridoxal 5'-phosphate
  Location: Cytoplasm
  Function: Master enzyme that delivers sulfur to a number of partners involved in Fe-S cluster assembly, tRNA modification or cofactor biosynthesis. Catalyzes the removal of elemental sulfur atoms from cysteine to produce alanine. Functions as a sulfur delivery protein for Fe-S cluster synthesis onto IscU, an Fe-S scaffold assembly protein, as well as other S acceptor proteins.
  Evidence for the pathway: by sequence model
